ZINC67825876
Homo sapiens, Comparative Toxicogenomics Database, MeSH C000618333

Effects on cell and tissue processes:
- ZINC67825876 inhibits the reaction [[3'-O-(4-benzoyl)benzoyladenosine 5'-triphosphate results in increased activity of P2RX7 protein] which results in increased ATP-gated ion channel activity], in HEK293 Cells (PMID 27481062)
- ZINC67825876 inhibits the reaction [[3'-O-(4-benzoyl)benzoyladenosine 5'-triphosphate results in increased activity of P2RX7 protein] which affects calcium ion homeostasis], in HEK293 Cells (PMID 27481062)
- ZINC67825876 inhibits the reaction [[Adenosine Triphosphate results in increased activity of P2RX4 protein] which affects calcium ion homeostasis], in HEK293 Cells (PMID 27481062)
- ZINC67825876 inhibits the reaction [[P2RX7 protein results in increased susceptibility to Adenosine Triphosphate] which results in increased cell death], in HEK293 Cells (PMID 27481062)
- ZINC67825876 inhibits the reaction [[3'-O-(4-benzoyl)benzoyladenosine 5'-triphosphate results in increased pore-forming activity] which results in increased uptake of YO-PRO 1], in HEK293 Cells (PMID 27481062)
